Transcription factor-pathway co-expression analysis reveals cooperation between SP1 and ESR1 on dysregulating cell cycle arrest in non-hyperdiploid multiple myeloma
Transcription factor-pathway co-expression analysis reveals cooperation between SP1 and ESR1 on dysregulating cell cycle arrest in non-hyperdiploid multiple myeloma. Xujun Wang, et al. Leukemia. 2014 Apr;28(4):894-903. PMC4155324, F4

ESR1, SP1 and their target E2F1 all have significantly lower co-expression with the cell cycle arrest pathway in NHMM compared to HMM. See Discussion for details. Blue arrows refer to literature-supported regulation in breast cancer, and red arrows in myeloma. “+p” stands for phosphorylation. Black dotted arrows indicate indirect regulation. Red and blue crosses and corresponding downward thick arrows indicate literature-supported knock-down of upstream genes or TrFs and the corresponding effects in reducing downstream genes’ activity or expression in breast cancer (blue) and in myeloma (red).

Automatic matches of the figure's words to Homo sapiens gene names (unchecked): ESR1, CCND1, SP1, E2F1
